Akt2 (Akt serine/threonine kinase 2)
Mus musculus, PhosphoSitePlus regulatory sites

Protein type: EC 2.7.11.1; KINASE; Kinase, protein; Oncoprotein; Protein kinase, AGC; Protein kinase, Ser/Thr (non-receptor)
UniProt: Q60823

Modified sites with a known effect (1):
- S474 phosphorylation: RTHFPQFsYSASIRE | domain Pkinase_C | process: transcription, induced | PMID 34704268
